One subsystem of iAM_Pk459, a genome-scale metabolic model of Plasmodium knowlesi strain H: 1 reaction.
The model file names no subsystems; reactions are grouped by the subsystem or pathway that their identifiers have in BiGG, VMH, KEGG or MetaCyc, so a group may be only a fragment of its pathway.

1. AHCYS transport
   S-Adenosyl-L-homocysteine [chloroplast] <=> S-Adenosyl-L-homocysteine [cytosol]

Subsystem: Transport, cytosol